CLPX: pathway-derived functional interactions
Reactome functional interaction network. Organism: Homo sapiens.

- CLPX is functionally linked, without direction, to [same complex, shared input] ACAD8, ACAT1, ACO2, ACOT2, ALAS1, ALDH1B1, ALDH2, ARG2, ATP5F1A, ATP5F1B, BDH1, CS, DLD, ECH1, ECI1, FECH, FH, HADH, HSPA9, HSPD1, IDH2, IDH3A, MDH2, ME2, NDUFS1, NDUFS3, OGDH, OXCT1, OXSM, PDHA1, PDHB, PDK1, SSBP1, SUCLG2, TFAM.
- CLPX is functionally linked, without direction, to [same complex] CLPP.